Jerby2010_Liver_Metabolism (BioModels MODEL1009150002): R Group Synthesis
Organism: an unnamed organism
8 reactions.

- R total + CoA ⇌ R total Coenzyme A in the cytoplasm. R group coenzyme a ligase, no gene assigned.
- R total Coenzyme A ⇌ Palmitoyl-CoA (n-C16:0CoA) in the cytoplasm. R group to palmitate conversion, no gene assigned.
- R total 2 coenzyme A ⇌ Palmitoyl-CoA (n-C16:0CoA) in the cytoplasm. R group to palmitate conversion, no gene assigned.
- R total Coenzyme A ⇌ Palmitoyl-CoA (n-C16:0CoA) in the mitochondrion. R group to palmitate conversion, no gene assigned.
- 2 FADH2 [mitochondrion] + H+ [mitochondrion] + alpha-Linolenoyl-CoA [cytoplasm] + NADPH [mitochondrion] → 1.125 R group 2 Coenzyme A homo sapiens [cytoplasm] + 2 FAD [mitochondrion] + NADP+ [mitochondrion]. R group artificial flux (C18:3, n-3), no gene assigned.
- R total 2 position + CoA ⇌ R total 2 coenzyme A in the cytoplasm. R group coenzyme a ligase, no gene assigned.
- R total 3 position + CoA ⇌ R total 3 Coenzyme A in the cytoplasm. R group coenzyme a ligase, no gene assigned.
- Tetradecanoyl-CoA (n-C14:0CoA) → 0.875 R group 1 Coenzyme A homo sapiens in the cytoplasm. R group artificial flux, no gene assigned.